Chz1p remodels chromatin in the nucleus
GO-CAM causal activity model. Organism: Saccharomyces cerevisiae S288C.

Activities:
1. histone binding, enabled by CHZ1 [PMID 17289584]
   occurs in: nucleus [PMID 14562095, PMID 17289584]
   part of: chromatin remodeling [PMID 17289584]

Gene products: CHZ1